5-Carboxy-2-pentenoyl-CoA (cpd09843) in ModelSEED biochemistry

formula C27H37N7O19P3S, charge -5, mass 889.0; SMILES CC(C)(COP(=O)([O-])OP(=O)([O-])OC[C@H]1O[C@@H](n2cnc3c(N)ncnc32)[C@H](O)[C@@H]1OP(=O)([O-])[O-])[C@@H](O)C(=O)NCCC(=O)NCCSC(=O)/C=C\CCC(=O)[O-]; InChIKey ZFXICKRXPZTFPB-FZHFFJAKSA-I

Synonyms: (Z)-2,3-didehydroadipyl-CoA; 2,3-Dehydroadipyl-CoA; 2,3-dehydroadipoyl-coenzyme A(5-); 2,3-dehydroadipyl-CoA; 3'-phosphonatoadenosine 5'-{3-[(3R)-4-{[3-({2-[(2Z)-(5-carboxylatopent-2-enoyl)sulfanyl]ethyl}amino)-3-oxopropyl]amino}-3-hydroxy-2,2-dimethyl-4-oxobutyl] diphosphate}; cis-2,3-dehydroadipyl-CoA

KEGG C14144; MetaCyc CPD0-2365; ChEBI 67261

Formed in:
- CoA + 3-Oxo-5,6-dehydrosuberyl-CoA <=> Acetyl-CoA + 5-Carboxy-2-pentenoyl-CoA (rxn16680, EC 2.3.1.16)
Consumed in:
- H2O + 5-Carboxy-2-pentenoyl-CoA <=> (3S)-3-Hydroxyadipyl-CoA (rxn04751, EC 4.2.1.17)
- FADH2 + 5-Carboxy-2-pentenoyl-CoA => FAD + Adipyl-CoA (rxn04752, EC 1.3.99.-)
- H2O + 5-Carboxy-2-pentenoyl-CoA <=> 3-hydroxyadipyl-CoA (rxn50327)